2,3,4,2',3',4'-hexachlorobiphenyl
Homo sapiens, Comparative Toxicogenomics Database, MeSH C014218

2,3,4,2',3',4'-hexachlorobiphenyl results in decreased phosphorylation of protein:
- MAPK1, MAPK3 (PMID 19751709)

Interactions in context:
- 2,3,4,2',3',4'-hexachlorobiphenyl inhibits the reaction [Dihydrotestosterone results in increased activity of AR protein] (PMID 21357386, 28803809)
